endothelin-converting enzyme-like 1
KEGG ortholog K09610
Symbol: ECEL1
EC: 3.4.24.-

Diseases
* Distal arthrogryposis (H00811)

Functional classification
* KEGG Orthology (KO) > Brite Hierarchies > Protein families: metabolism > Peptidases and inhibitors
* Peptidases and inhibitors > Metallo peptidases > Family M13: neprilysin family

Genes in model organisms
* Homo sapiens (human): ECEL1
* Mus musculus (house mouse): Ecel1
* Rattus norvegicus (rat): Ecel1
* Danio rerio (zebrafish): ecel1

References
* Valdenaire O et al. Organization and chromosomal localization of the human ECEL1 (XCE) gene encoding a zinc metallopeptidase involved in the nervous control of respiration. Biochem J 346 Pt 3:611-6 (2000) PMID:10698686
